TMEM164 (Homo sapiens): relations recorded in Comparative Toxicogenomics Database

TMEM164 is affected by (-)-epigallocatechin 3-gallate [PMID 22079256]; 17beta-estradiol [PMID 31614463]; 17beta-hydroxy-5alpha-androstan-3-one [PMID 29581250]; Aflatoxin B2 alpha [PMID 30157460]; Enterolactone [PMID 19167446]; FR900359 [PMID 37730182]; N(alpha)-methyl-L-tryptophan [PMID 31054353]; Resveratrol [PMID 19167446]; all-trans-retinoic acid [PMID 33167477]; aristolochic acid A [PMID 33212167]; benzo[a]pyrene [PMID 27901495]; bisphenol A [PMID 28505145, 29275510, 31601247, 37105096]; coumestrol [PMID 19167446]; cyclosporin A [PMID 27989131]; doxorubicin [PMID 29803840]; isotretinoin [PMID 20436886]; potassium chromate [PMID 22079256]; progesterone [PMID 21795739]; propanal [PMID 26079696]; tris(2-butoxyethyl) phosphate [PMID 29024780]; valproic acid [PMID 29154799].